Trans-cinnamate biosynthesis in Bromheadia finlaysoniana (Orchid)

Class: Phenylpropanoid metabolism

Sub-pathway: trans-cinnamate from L-phenylalanine
Step 1 of 1: Phenylalanine ammonia-lyase, gene PAL, UniProt Q42609, EC 4.3.1.24
  L-phenylalanine = (E)-cinnamate + NH4(+) [RHEA:21384]
  Location: Cytoplasm
  Evidence for the pathway: curator inference
